Synthesis and production of steviol glycosides: recent research trends and perspectives
Synthesis and production of steviol glycosides: recent research trends and perspectives. Marta Libik-Konieczny, et al. Appl Microbiol Biotechnol. 2021;105(10):3883-3900. PMC8140977, F3

Schematic representation of steviol glycosides biosynthetic pathway with possible alternative routes (marked with different colours) of their biosynthesis. Scheme prepared by the authors
